Tricarboxylic acid cycle in Rubrobacter xylanophilus (strain DSM 9941 / JCM 11954 / NBRC 16129 / PRD-1)

Class: Carbohydrate metabolism

Sub-pathway: succinate from succinyl-CoA (ligase route)
Step 1 of 1: Succinate--CoA ligase [ADP-forming] subunit beta, gene sucC (Rxyl_1276), UniProt Q1AWI8, EC 6.2.1.5
  succinyl-CoA + ADP + phosphate => succinate + ATP + CoA [RHEA:17661]
  succinyl-CoA + GDP + phosphate => GTP + succinate + CoA [RHEA:22120]
  Cofactors: Mg(2+)
  Function: Succinyl-CoA synthetase functions in the citric acid cycle (TCA), coupling the hydrolysis of succinyl-CoA to the synthesis of either ATP or GTP and thus represents the only step of substrate-level phosphorylation in the TCA. The beta subunit provides nucleotide specificity of the enzyme and binds the substrate succinate, while the binding sites for coenzyme A and phosphate are found in the alpha subunit.
  Evidence for the pathway: by sequence model
